superpathway of glucose fermentation

Organism: Saccharomyces cerevisiae S288C
Source: YeastPathways SGD 22.5

Identifier: GLUCFERMEN-PWY
Synonyms: ethanol fermentation; ethanol biosynthesis; alcoholic fermentation
Pathway class: Fermentation
Sub-pathways: glycolysis I (from glucose 6-phosphate)
Linked pathways: pyruvate -> superpathway of acetoin and butanediol biosynthesis; glycerone phosphate -> glycerol biosynthesis
References: PMID 6985717

Summary:
Glycolysis consists of ten reactions that can be conceptually split into an energy investment and phase and an energy-producing phase. In the initial energy investment phase, 2 molecules of ATP are consumed to convert glucose into fructose-1,6-bisphosphate. In the downstream energy producing phase, fructose-1,6-bisphosphate is then broken down into two 3-carbon sugars that are each converted into a molecule of pyruvate. 2 ATP and 1 NADH are produced for each 3-carbon sugar converted to pyruvate, therefore glycolysis nets 2 ATP, 2 NADH, and 2 pyruvate molecules for each glucose fed through the pathway.

In S. cerevisiae, further degradation of pyruvate can occur via respiration or fermentation. The respiration pathway involves the complete oxidation of pyruvate to CO2 via pyruvate dehydrogenase and the TCA cycle, yielding ATP and reduced cofactors (e.g. NADH) that can be oxidized in the mitochondria to produce more ATP. In the fermentation pathway, pyruvate is decarboxylated by pyruvate decarboxylase to acetaldehyde, which is then reduced to ethanol by alcohol dehydrogenase. The respiratory pathway in S. cerevisiae yields approximately 16 ATP per glucose, whereas the fermentation pathway results in a net gain of only two ATP per glucose. Despite the greater ATP-to-glucose ratio afforded by the respiration pathway, S. cerevisiae nevertheless ferments glucose in the presence of oxygen when this sugar is abundant in the growth medium. This phenomenon- the fermentation of sugar under aerobic conditions- is referred to as the Crabtree effect.

In the respiratory pathway, pyruvate dehydrogenase (PDH) converts pyruvate to acetyl-CoA in the mitochondrion. However, because S. cerevisiae is unable to transport acetyl-CoA from the mitochondrion to the cytoplasm, this organism utilizes an alternative, cytosolic pathway known as the PDH bypass to generate cytosolic acetyl-CoA from pyruvate by using acetate as an intermediate. The PDH bypass involves the concerted action of pyruvate decarboxylase, which converts pyruvate to acetaldehyde; acetaldehyde dehydrogenase, which oxidizes acetaldehyde to acetate; and acetyl-CoA synthetase, which ligates acetate with coenzyme A to form acetyl-CoA. The PDH bypass is the source of the acetate that accumulates in S. cerevisiae cultures when shifted from glucose limitation to glucose excess.

References: [PMID 11152939][PMID 25988158][PMID 9123965][PMID 10919763][PMID 10234824]

Reaction steps:
1. D-glucopyranose + ATP => D-glucopyranose 6-phosphate + ADP + H+ (EC 2.7.1.1, 2.7.1.2; GLUCOKIN-RXN)
   enzyme: glucokinase, encoded by HXK1 (YFR053C), HXK2 (YGL253W)
   enzyme: glucokinase, encoded by GLK1 (YCL040W); evidence: experimental, PMID 3072253
[glycolysis I (from glucose 6-phosphate)]
2. β-D-fructose 1,6-bisphosphate + H2O => β-D-fructofuranose 6-phosphate + phosphate (EC 3.1.3.11; F16BDEPHOS-RXN)
   enzyme: fructose-1,6-bisphosphatase, encoded by FBP1 (YLR377C)
   follows step 4
3. α-D-glucose 6-phosphate <=> β-D-fructofuranose 6-phosphate (EC 5.3.1.9; PGLUCISOM-RXN)
   enzyme: glucose-6-phosphate isomerase, encoded by PGI1 (YBR196C); evidence: experimental, PMID 4602031
4. ATP + β-D-fructofuranose 6-phosphate => β-D-fructose 1,6-bisphosphate + ADP + H+ (EC 2.7.1.11; 6PFRUCTPHOS-RXN)
   enzyme: phosphofructokinase, encoded by PFK1 (YGR240C) + PFK2 (YMR205C)
   follows step 2
5. β-D-fructose 1,6-bisphosphate <=> glycerone phosphate + D-glyceraldehyde 3-phosphate (EC 4.1.2.13; F16ALDOLASE-RXN)
   enzyme: aldolase, encoded by FBA1 (YKL060C)
6. glycerone phosphate <=> D-glyceraldehyde 3-phosphate (EC 5.3.1.1; TRIOSEPISOMERIZATION-RXN)
   enzyme: triosephosphate isomerase, encoded by TPI1 (YDR050C)
7. D-glyceraldehyde 3-phosphate + phosphate + NAD+ <=> 3-phospho-D-glyceroyl-phosphate + NADH + H+ (EC 1.2.1.12; GAPOXNPHOSPHN-RXN)
   enzyme: glyceraldehyde-3-phosphate dehydrogenase, encoded by TDH1 (YJL052W), TDH3 (YGR192C)
   enzyme: glyceraldehyde 3-phosphate dehydrogenase, encoded by TDH2 (YJR009C)
   follows step 5
8. 3-phospho-D-glyceroyl-phosphate + ADP <=> 3-phospho-D-glycerate + ATP (EC 2.7.2.3; PHOSGLYPHOS-RXN)
   enzyme: 3-phosphoglycerate kinase, encoded by PGK1 (YCR012W)
9. 3-phospho-D-glycerate <=> 2-phospho-D-glycerate (EC 5.4.2.11; RXN-15513)
   enzyme: phosphoglycerate mutase (2,3-diphosphoglycerate-dependent), encoded by GPM1 (YKL152C); evidence: experimental, PMID 1386023
10. 3-phospho-D-glycerate <=> 2-phospho-D-glycerate (EC 5.4.2.12; 3PGAREARR-RXN)
   no enzyme is linked to this step in the database
   follows step 8
11. 2-phospho-D-glycerate <=> phosphoenolpyruvate + H2O (EC 4.2.1.11; 2PGADEHYDRAT-RXN)
   enzyme: phosphopyruvate hydratase, encoded by ENO2 (YHR174W), ENO1 (YGR254W)
   enzyme: phophopyruvate hydratase, encoded by ERR3 (YMR323W)
   enzyme: enolase, encoded by ERR2 (YPL281C), ERR1 (YOR393W)
   follows step 9
12. phosphoenolpyruvate + ADP + H+ => pyruvate + ATP (EC 2.7.1.40; PEPDEPHOS-RXN)
   enzyme: pyruvate kinase, encoded by CDC19 (YAL038W), PYK2 (YOR347C)
13. H+ + pyruvate => acetaldehyde + CO2 (EC 4.1.1.1; RXN-6161)
   enzyme: pyruvate decarboxylase, encoded by PDC5 (YLR134W); evidence: experimental, PMID 10234824
   enzyme: pyruvate carboxy-lyase, encoded by PDC1 (YLR044C); evidence: experimental, PMID 8828822. Note: PDC1 is one of five 2-oxo acid decarboxylases (PDC1, PDC5, PDC6, ARO10, and THI3) involved in amino acid catabolism in yeast via pathways known as the Ehrlich pathways. In these pathways, the amino acids are first transaminated to the corresponding 2-oxo acids, which are then decarboxylated by one or more of these decarboxylases to aldehydes. The aldehydes, in turn, are converted to alcohols, collectively known as fusel alcohols [PMID 12499363]. It was shown that either one of these 5 decarboxylases is sufficient to allow the catabolism of L-isoleucine to 2-methylbutanol [PMID 10753893].
   enzyme: pyruvate carboxy-lyase, encoded by PDC6 (YGR087C); evidence: experimental, PMID 1744053
14. acetaldehyde + NADH + H+ <=> ethanol + NAD+ (EC 1.1.1.1; ALCOHOL-DEHYDROG-RXN)
   enzyme: alcohol dehydrogenase, encoded by ADH5 (YBR145W); evidence: experimental, PMID 12499363. Note: Dickinson et al have shown that any one of the ethanol dehydrogenases (Adh1, Adh2, Adh3, Adh4, Adh5), as well as the formaldehyde dehydrogenase Sfa1, can catalyze the final step of amino acid catabolism (conversion of an aldehyde to a long chain or complex alcohol) in the yeast Saccharomyces cerevisiae [PMID 12499363].
   enzyme: ethanol dehydrogenase, encoded by ADH3 (YMR083W); evidence: experimental, PMID 3546317
   enzyme: ethanol dehydrogenase, encoded by ADH2 (YMR303C); evidence: experimental, PMID 12499363
   enzyme: ethanol dehydrogenase, encoded by ADH1 (YOL086C); evidence: experimental, PMID 320000
   enzyme: alcohol dehydrogenase IV, encoded by ADH4 (YGL256W)
15. an aldehyde + NAD+ + H2O => a carboxylate + NADH + 2 H+ (EC 1.2.1.3; ALDHDEHYDROG-RXN)
   enzyme: aldehyde:NAD+ oxidoreductase, encoded by ALD3 (YMR169C), ALD2 (YMR170C); evidence: experimental, PMID 10407263
   enzyme: aldehyde dehydrogenase, encoded by ALD4 (YOR374W); activated by K+ (allosteric); evidence: experimental, PMID 9675847
   enzyme: aldehyde dehydrogenase (NAD+), encoded by ALD5 (YER073W); activated by K+ (allosteric); evidence: experimental, PMID 9059631
   follows step 13
16. reaction without a stored equation (RXN3O-274)
   follows step 13
17. an aldehyde + NADP+ + H2O => a carboxylate + NADPH + 2 H+ (EC 1.2.1.4; ALDEHYDE-DEHYDROGENASE-NADP+-RXN)
   enzyme: aldehyde dehydrogenase, encoded by ALD4 (YOR374W); evidence: experimental, PMID 9675847
   enzyme: aldehyde dehydrogenase (NADP+), encoded by ALD5 (YER073W); evidence: experimental, PMID 9059631
   enzyme: aldehyde:NADP+ oxidoreductase, encoded by ALD6 (YPL061W); activated by Mg2+ (allosteric); evidence: experimental, PMID 9473035, 9392076, 12586697
   follows step 13

Genes (34): HXK1, HXK2, GLK1, FBP1, PGI1, PFK1, PFK2, FBA1, TPI1, TDH1, TDH2, TDH3, PGK1, GPM1, ENO2, ENO1, ERR3, ERR2, ERR1, CDC19, PYK2, PDC5, PDC1, PDC6, ADH5, ADH3, ADH2, ADH1, ADH4, ALD3, ALD2, ALD4, ALD5, ALD6
